ALG12, Dol-P-Man:Man(7)GlcNAc(2)-PP-Dol alpha-1,6-mannosyltransferase (Arabidopsis thaliana)

Lipid-related gene in the LIPID MAPS Proteome Database (LMP010164). Gene ID 5007658. UniProt A8MR93.

Synonyms: EBS4; EMS-MUTAGENIZED BRI1(BRASSINOSTEROID INSENSITIVE 1) SUPPRESSOR 4; homolog of asparagine-linked glycosylation 12
Alternate names: Dol-P-Man:Man(7)GlcNAc(2)-PP-Dol alpha-1,6-mannosyltransferase
EC Number: 2.4.1.260
Catalytic Activity: Dolichyl beta-D-mannosyl phosphate + D-Man- alpha-(1->2)-D-Man-alpha-(1->2)-D-Man-alpha-(1->3)-(D-Man-alpha- (1->2)-D-Man-alpha-(1->3)-D-Man-alpha-(1->6))-D-Man-beta-(1->4)-D- GlcNAc-beta-(1->4)-D-GlcNAc-diphosphodolichol = D-Man-alpha- (1->2)-D-Man-alpha-(1->2)-D-Man-alpha-(1->3)-(D-Man-alpha-(1->2)- D-Man-alpha-(1->3)-(D-Man-alpha-(1->6))-D-Man-alpha-(1->6))-D-Man- beta-(1->4)-D-GlcNAc-beta-(1->4)-D-GlcNAc-diphosphodolichol + dolichyl phosphate. {ECO:0000269 PubMed:20023196}.
Function: Required for N-linked oligosaccharide assembly. Adds the eighth mannose residue in an alpha-1,6 linkage onto the dolichol- PP-oligosaccharide precursor dolichol-PP-Man(7)GlcNAc(2). {ECO:0000269 PubMed:20023196}.
Pathway: Protein modification; protein glycosylation.
Similarity: Belongs to the glycosyltransferase 22 family. {ECO:0000305}.
Subcellular Location: Endoplasmic reticulum membrane {ECO:0000305}; Multi-pass membrane protein {ECO:0000305}.
KEGG pathways: Metabolic pathways; N-Glycan biosynthesis
GO function: alpha-1,6-mannosyltransferase activity (IGI); dol-P-Man:Man(7)GlcNAc(2)-PP-Dol alpha-1,6-mannosyltransferase activity (IEA)
GO process: ER-associated ubiquitin-dependent protein catabolic process (IMP); mannosylation (IGI); protein N-linked glycosylation (IMP)
GO component: endoplasmic reticulum (IEA); integral component of membrane (IEA)
Domains: GPI mannosyltransferase